Harrisonin
KEGG compound C08766

## Properties
- Formula: C27H32O10
- Exact mass: 516.1995
- Mol weight: 516.54

## Classification
- Phytochemical compounds > Terpenoids > Triterpenoids (C30) > Others

## Cross-references
- CAS: 62026-30-6
- PubChem: 10959
- KNApSAcK: C00003714
- NIKKAJI: J882.489D
